Proposed schematic representation for GAST in GC development and progression
Dysregulation of MiR-30a-3p/Gastrin Enhances Tumor Growth and Invasion throughSTAT3/MMP11 Pathway in Gastric Cancer. Yan Liu, et al. Onco Targets Ther. 2020;13:8475-8493. PMC7457738, F8

The proposed schematic representation for GAST in GC development and progression. The scheme indicated that GAST was the direct target gene of miR-30a-3p in GC cell lines and tissues, suggested that miR-30a-3p was the promising tumor suppressor gene in GC. Furthermore, elevated GAST expression promoted cell proliferation, migration and invasion through STAT3 phosphorylation and up-transactivation of MMP11 expression.

Automatic matches of the figure's words to Homo sapiens gene names (unchecked): GAST, SRC, STAT3, MMP11
